Transport, Inner Membrane in Escherichia coli LF82 (part 1 of 2)
Subsystem of iLF82_1304, a genome-scale metabolic model of Escherichia coli LF82. It holds 325 reactions and 230 genes.

1. (R)-Propane-1,2-diol facilitated transport (periplasm)
   (R)-Propane-1,2-diol [periplasm] <=> (R)-Propane-1,2-diol [cytosol]

2. (S)-Propane-1,2-diol facilitated transport (periplasm)
   (S)-Propane-1,2-diol [periplasm] <=> (S)-Propane-1,2-diol [cytosol]

3. 1,4-alpha-D-glucan transport via ABC system (periplasm)
   1,4-alpha-D-glucan [periplasm] + ATP [cytosol] + H2O [cytosol] => 1,4-alpha-D-glucan [cytosol] + ADP [cytosol] + H+ [cytosol] + Phosphate [cytosol]
   Genes: malE [LF82_1257] and malF [LF82_1258] and malG [LF82_1259] and malK [LF82_1261]

4. 2,3-diaminopropionate transport in via proton symport
   2,3-diaminopropionate [periplasm] + H+ [periplasm] => 2,3-diaminopropionate [cytosol] + H+ [cytosol]

5. 2-Acyl-sn-glycero-3-phosphatidate (n-C12:0) transporter via facilitated diffusion (periplasm)
   2-dodecanoyl-sn-glycerol 3-phosphate [periplasm] => 2-dodecanoyl-sn-glycerol 3-phosphate [cytosol]
   Genes: lplT [LF82_1220]

6. 2-Acyl-sn-glycero-3-phosphatidate (n-C14:0) transporter via facilitated diffusion (periplasm)
   2-tetradecanoyl-sn-glycerol 3-phosphate [periplasm] => 2-tetradecanoyl-sn-glycerol 3-phosphate [cytosol]
   Genes: lplT [LF82_1220]

7. 2-Acyl-sn-glycero-3-phosphatidate (n-C14:1) transporter via facilitated diffusion (periplasm)
   2-tetradec-7-enoyl-sn-glycerol 3-phosphate [periplasm] => 2-tetradec-7-enoyl-sn-glycerol 3-phosphate [cytosol]
   Genes: lplT [LF82_1220]

8. 2-Acyl-sn-glycero-3-phosphatidate (n-C16:0) transporter via facilitated diffusion (periplasm)
   2-hexadecanoyl-sn-glycerol 3-phosphate [periplasm] => 2-hexadecanoyl-sn-glycerol 3-phosphate [cytosol]
   Genes: lplT [LF82_1220]

9. 2-Acyl-sn-glycero-3-phosphatidate (n-C16:1) transporter via facilitated diffusion (periplasm)
   2-hexadec-9-enoyl-sn-glycerol 3-phosphate [periplasm] => 2-hexadec-9-enoyl-sn-glycerol 3-phosphate [cytosol]
   Genes: lplT [LF82_1220]

10. 2-Acyl-sn-glycero-3-phosphatidate (n-C18:0) transporter via facilitated diffusion (periplasm)
   2-octadecanoyl-sn-glycerol 3-phosphate [periplasm] => 2-octadecanoyl-sn-glycerol 3-phosphate [cytosol]
   Genes: lplT [LF82_1220]

11. 2-Acyl-sn-glycero-3-phosphatidate (n-C18:1) transporter via facilitated diffusion (periplasm)
   2-octadec-11-enoyl-sn-glycerol 3-phosphate [periplasm] => 2-octadec-11-enoyl-sn-glycerol 3-phosphate [cytosol]
   Genes: lplT [LF82_1220]

12. 2-Acyl-sn-glycero-3-phosphoethanolamine (n-C12:0) transporter via facilitated diffusion (periplasm)
   2-Acyl-sn-glycero-3-phosphoethanolamine (n-C12:0) [periplasm] => 2-Acyl-sn-glycero-3-phosphoethanolamine (n-C12:0) [cytosol]
   Genes: lplT [LF82_1220]

13. 2-Acyl-sn-glycero-3-phosphoethanolamine (n-C14:0) transporter via facilitated diffusion (periplasm)
   2-Acyl-sn-glycero-3-phosphoethanolamine (n-C14:0) [periplasm] => 2-Acyl-sn-glycero-3-phosphoethanolamine (n-C14:0) [cytosol]
   Genes: lplT [LF82_1220]

14. 2-Acyl-sn-glycero-3-phosphoethanolamine (n-C14:1) transporter via facilitated diffusion (periplasm)
   2-Acyl-sn-glycero-3-phosphoethanolamine (n-C14:1) [periplasm] => 2-Acyl-sn-glycero-3-phosphoethanolamine (n-C14:1) [cytosol]
   Genes: lplT [LF82_1220]

15. 2-Acyl-sn-glycero-3-phosphoethanolamine (n-C16:0) transporter via facilitated diffusion (periplasm)
   2-Acyl-sn-glycero-3-phosphoethanolamine (n-C16:0) [periplasm] => 2-Acyl-sn-glycero-3-phosphoethanolamine (n-C16:0) [cytosol]
   Genes: lplT [LF82_1220]

16. 2-Acyl-sn-glycero-3-phosphoethanolamine (n-C16:1) transporter via facilitated diffusion (periplasm)
   2-Acyl-sn-glycero-3-phosphoethanolamine (n-C16:1) [periplasm] => 2-Acyl-sn-glycero-3-phosphoethanolamine (n-C16:1) [cytosol]
   Genes: lplT [LF82_1220]

17. 2-Acyl-sn-glycero-3-phosphoethanolamine (n-C18:0) transporter via facilitated diffusion (periplasm)
   2-Acyl-sn-glycero-3-phosphoethanolamine (n-C18:0) [periplasm] => 2-Acyl-sn-glycero-3-phosphoethanolamine (n-C18:0) [cytosol]
   Genes: lplT [LF82_1220]

18. 2-Acyl-sn-glycero-3-phosphoethanolamine (n-C18:1) transporter via facilitated diffusion (periplasm)
   2-Acyl-sn-glycero-3-phosphoethanolamine (n-C18:1) [periplasm] => 2-Acyl-sn-glycero-3-phosphoethanolamine (n-C18:1) [cytosol]
   Genes: lplT [LF82_1220]

19. 2-Acyl-sn-glycero-3-phosphoglycerol (n-C12:0) transporter via facilitated diffusion (periplasm)
   2-Acyl-sn-glycero-3-phosphoglycerol (n-C12:0) [periplasm] => 2-Acyl-sn-glycero-3-phosphoglycerol (n-C12:0) [cytosol]
   Genes: lplT [LF82_1220]

20. 2-Acyl-sn-glycero-3-phosphoglycerol (n-C14:0) transporter via facilitated diffusion (periplasm)
   2-Acyl-sn-glycero-3-phosphoglycerol (n-C14:0) [periplasm] => 2-Acyl-sn-glycero-3-phosphoglycerol (n-C14:0) [cytosol]
   Genes: lplT [LF82_1220]

21. 2-Acyl-sn-glycero-3-phosphoglycerol (n-C14:1) transporter via facilitated diffusion (periplasm)
   2-Acyl-sn-glycero-3-phosphoglycerol (n-C14:1) [periplasm] => 2-Acyl-sn-glycero-3-phosphoglycerol (n-C14:1) [cytosol]
   Genes: lplT [LF82_1220]

22. 2-Acyl-sn-glycero-3-phosphoglycerol (n-C16:0) transporter via facilitated diffusion (periplasm)
   2-Acyl-sn-glycero-3-phosphoglycerol (n-C16:0) [periplasm] => 2-Acyl-sn-glycero-3-phosphoglycerol (n-C16:0) [cytosol]
   Genes: lplT [LF82_1220]

23. 2-Acyl-sn-glycero-3-phosphoglycerol (n-C16:1) transporter via facilitated diffusion (periplasm)
   2-Acyl-sn-glycero-3-phosphoglycerol (n-C16:1) [periplasm] => 2-Acyl-sn-glycero-3-phosphoglycerol (n-C16:1) [cytosol]
   Genes: lplT [LF82_1220]

24. 2-Acyl-sn-glycero-3-phosphoglycerol (n-C18:0) transporter via facilitated diffusion (periplasm)
   2-Acyl-sn-glycero-3-phosphoglycerol (n-C18:0) [periplasm] => 2-Acyl-sn-glycero-3-phosphoglycerol (n-C18:0) [cytosol]
   Genes: lplT [LF82_1220]

25. 2-Acyl-sn-glycero-3-phosphoglycerol (n-C18:1) transporter via facilitated diffusion (periplasm)
   2-Acyl-sn-glycero-3-phosphoglycerol (n-C18:1) [periplasm] => 2-Acyl-sn-glycero-3-phosphoglycerol (n-C18:1) [cytosol]
   Genes: lplT [LF82_1220]

26. 1,2 diacylglycerol transport via flipping (periplasm to cytoplasm, n-C12:0)
   1,2-Diacyl-sn-glycerol (didodecanoyl, n-C12:0) [periplasm] => 1,2-Diacyl-sn-glycerol (didodecanoyl, n-C12:0) [cytosol]

27. 1,2 diacylglycerol transport via flipping (periplasm to cytoplasm, n-C14:0)
   1,2-Diacyl-sn-glycerol (ditetradecanoyl, n-C14:0) [periplasm] => 1,2-Diacyl-sn-glycerol (ditetradecanoyl, n-C14:0) [cytosol]

28. 1,2 diacylglycerol transport via flipping (periplasm to cytoplasm, n-C14:1)
   1,2-Diacyl-sn-glycerol (ditetradec-7-enoyl, n-C14:1) [periplasm] => 1,2-Diacyl-sn-glycerol (ditetradec-7-enoyl, n-C14:1) [cytosol]

29. 1,2 diacylglycerol transport via flipping (periplasm to cytoplasm, n-C16:0)
   1,2-Diacyl-sn-glycerol (dihexadecanoyl, n-C16:0) [periplasm] => 1,2-Diacyl-sn-glycerol (dihexadecanoyl, n-C16:0) [cytosol]

30. 1,2 diacylglycerol transport via flipping (periplasm to cytoplasm, n-C16:1)
   1,2-Diacyl-sn-glycerol (dihexadec-9-enoyl, n-C16:1) [periplasm] => 1,2-Diacyl-sn-glycerol (dihexadec-9-enoyl, n-C16:1) [cytosol]

31. 1,2 diacylglycerol transport via flipping (periplasm to cytoplasm, n-C18:0)
   1,2-Diacyl-sn-glycerol (dioctadecanoyl, n-C18:0) [periplasm] => 1,2-Diacyl-sn-glycerol (dioctadecanoyl, n-C18:0) [cytosol]

32. 1,2 diacylglycerol transport via flipping (periplasm to cytoplasm, n-C18:1)
   1,2-Diacyl-sn-glycerol (dioctadec-11-enoyl, n-C18:1) [periplasm] => 1,2-Diacyl-sn-glycerol (dioctadec-11-enoyl, n-C18:1) [cytosol]

33. Dihydroxyacetone transport via facilitated diffusion (periplasm)
   Dihydroxyacetone [periplasm] <=> Dihydroxyacetone [cytosol]

34. 5-Methylthio-D-ribose transport via proton symport (periplasm)
   5-Methylthio-D-ribose [cytosol] + H+ [cytosol] => 5-Methylthio-D-ribose [periplasm] + H+ [periplasm]

35. 3-hydroxypropionate transport via proton symport (periplasm)
   3-Hydroxypropanoate [cytosol] + H+ [cytosol] => 3-Hydroxypropanoate [periplasm] + H+ [periplasm]

36. Acetoacetate transport via proton symport  (periplasm)
   Acetoacetate [periplasm] + H+ [periplasm] <=> Acetoacetate [cytosol] + H+ [cytosol]
   Genes: atoE [LF82_0189]

37. Acetaldehyde reversible transport (periplasm)
   Acetaldehyde [periplasm] <=> Acetaldehyde [cytosol]
   Genes: none (spontaneous)

38. 5-Dehydro-D-gluconate transport via proton symport, reversible (periplasm)
   5-Dehydro-D-gluconate [periplasm] + H+ [periplasm] <=> 5-Dehydro-D-gluconate [cytosol] + H+ [cytosol]
   Genes: idnT [LF82_1093]

39. N-Acetyl-D-glucosamine transport via PEP:Pyr PTS  (periplasm)
   N-Acetyl-D-glucosamine [periplasm] + Phosphoenolpyruvate [cytosol] => N-Acetyl-D-glucosamine 6-phosphate [cytosol] + Pyruvate [cytosol]
   Genes: (crr [LF82_0357] and ptsG [LF82_1768] and ptsH [LF82_1769] and ptsI [LF82_1770]) or (nagE [LF82_1443] and ptsH [LF82_1769] and ptsI [LF82_1770])

40. Pyruvate reversible transport via proton symport (periplasm)
   H+ [periplasm] + Pyruvate [periplasm] <=> H+ [cytosol] + Pyruvate [cytosol]

41. N-acetyl-D-mannosamine transport via PTS  (periplasm)
   N-Acetyl-D-mannosamine [periplasm] + Phosphoenolpyruvate [cytosol] => N-Acetyl-D-mannosamine 6-phosphate [cytosol] + Pyruvate [cytosol]
   Genes: manX [LF82_1271] and manY [LF82_1272] and manZ [LF82_1273] and ptsH [LF82_1769] and ptsI [LF82_1770]

42. N-acetylmuramate transport via PEP:Pyr PTS (periplasm)
   N-Acetylmuramate [periplasm] + Phosphoenolpyruvate [cytosol] => N-acetylmuramate 6-phosphate [cytosol] + Pyruvate [cytosol]
   Genes: crr [LF82_0357] and murP [LF82_1423] and ptsH [LF82_1769] and ptsI [LF82_1770]

43. N-acetylneuraminate proton symport (periplasm)
   N-Acetylneuraminate [periplasm] + H+ [periplasm] => N-Acetylneuraminate [cytosol] + H+ [cytosol]
   Genes: nanT [LF82_1451]

44. O-Acetyl-L-serine export via facilitated transport
   O-Acetyl-L-serine [cytosol] => O-Acetyl-L-serine [periplasm]
   Genes: eamB [LF82_0538] or eamA [LF82_0537]

45. Acetate reversible transport via proton symport (periplasm)
   Acetate [periplasm] + H+ [periplasm] <=> Acetate [cytosol] + H+ [cytosol]

46. Na+/Acetate symport (periplasm)
   Acetate [periplasm] + Sodium [periplasm] => Acetate [cytosol] + Sodium [cytosol]
   Genes: actP [LF82_0031]

47. Adenine transport via proton symport (reversible) (periplasm)
   Adenine [periplasm] + H+ [periplasm] <=> Adenine [cytosol] + H+ [cytosol]
   Genes: yicE [LF82_3354] or yicO [LF82_3361]

48. Adenosine transport in via proton symport (periplasm)
   Adenosine [periplasm] + H+ [periplasm] => Adenosine [cytosol] + H+ [cytosol]
   Genes: nupG [LF82_1553] or nupC [LF82_1552]

49. Adenosine transport in via proton symport (periplasm)
   Adenosine [periplasm] + H+ [periplasm] <=> Adenosine [cytosol] + H+ [cytosol]
   Genes: xapB [LF82_2441]

50. 2-oxoglutarate reversible transport via symport (periplasm)
   2-Oxoglutarate [periplasm] + H+ [periplasm] <=> 2-Oxoglutarate [cytosol] + H+ [cytosol]
   Genes: kgtP [LF82_1161]

51. D-alanyl-D-alanine (DalaDala) transport via ABC system (periplasm)
   D-Alanyl-D-alanine [periplasm] + ATP [cytosol] + H2O [cytosol] => ADP [cytosol] + D-Alanyl-D-alanine [cytosol] + H+ [cytosol] + Phosphate [cytosol]
   Genes: dppA [LF82_0515] and dppB [LF82_0516] and dppC [LF82_0517] and dppD [LF82_0518] and dppF [LF82_0519]

52. Adenosylcobalamin transport via ABC system (periplasm)
   Adenosylcobalamin [periplasm] + ATP [cytosol] + H2O [cytosol] => Adenosylcobalamin [cytosol] + ADP [cytosol] + H+ [cytosol] + Phosphate [cytosol]
   Genes: btuC [LF82_0249] and btuD [LF82_0250] and btuF [LF82_0252]

53. Allantoin transport in via proton symport (periplasm)
   Allantoin [periplasm] + H+ [periplasm] <=> Allantoin [cytosol] + H+ [cytosol]
   Genes: ybbW [LF82_2567]

54. Arbutin transport via PEP:Pyr PTS (periplasm)
   Arbutin [periplasm] + Phosphoenolpyruvate [cytosol] => Arbutin 6-phosphate [cytosol] + Pyruvate [cytosol]
   Genes: (bglF [LF82_0227] and ptsH [LF82_1769] and ptsI [LF82_1770]) or (ascF [LF82_0159] and ptsH [LF82_1769] and ptsI [LF82_1770])

55. L-alanine transport via ABC system (periplasm)
   L-Alanine [periplasm] + ATP [cytosol] + H2O [cytosol] => ADP [cytosol] + L-Alanine [cytosol] + H+ [cytosol] + Phosphate [cytosol]
   Genes: livF [LF82_1201] and livG [LF82_1202] and livH [LF82_1203] and livJ [LF82_1204] and livM [LF82_1206]

56. L-alanine transport in via proton symport (periplasm)
   L-Alanine [periplasm] + H+ [periplasm] <=> L-Alanine [cytosol] + H+ [cytosol]

57. L-alanine transport in via proton symport (periplasm)
   L-Alanine [periplasm] + H+ [periplasm] => L-Alanine [cytosol] + H+ [cytosol]
   Genes: cycA [LF82_0399]

58. L-alanine transport in via sodium symport (periplasm)
   L-Alanine [periplasm] + Sodium [periplasm] => L-Alanine [cytosol] + Sodium [cytosol]
   Genes: yaaJ [LF82_2462]

59. Beta-alanine transport in via proton symport (periplasm)
   Beta-Alanine [periplasm] + H+ [periplasm] => Beta-Alanine [cytosol] + H+ [cytosol]
   Genes: cycA [LF82_0399]

60. Biotin transport via proton symport (periplasm)
   Biotin [periplasm] + H+ [periplasm] => Biotin [cytosol] + H+ [cytosol]

61. L-ascorbate transport via PEP:Pyr PTS (periplasm)
   L-Ascorbate [periplasm] + Phosphoenolpyruvate [cytosol] => L-ascorbate-6-phosphate [cytosol] + Pyruvate [cytosol]
   Genes: ptsH [LF82_1769] and ptsI [LF82_1770] and ulac [LF82_2374] and ulaB [LF82_2373] and ulaA [LF82_2372]

62. D-allose transport via ABC system (periplasm)
   D-Allose [periplasm] + ATP [cytosol] + H2O [cytosol] => ADP [cytosol] + D-Allose [cytosol] + H+ [cytosol] + Phosphate [cytosol]
   Genes: alsA [LF82_0075] and alsB [LF82_0076] and alsC [LF82_0077]

63. L-asparagine transport via ABC system (periplasm)
   L-Asparagine [periplasm] + ATP [cytosol] + H2O [cytosol] => ADP [cytosol] + L-Asparagine [cytosol] + H+ [cytosol] + Phosphate [cytosol]

64. L-asparagine reversible transport via proton symport (periplasm)
   L-Asparagine [periplasm] + H+ [periplasm] <=> L-Asparagine [cytosol] + H+ [cytosol]
   Genes: ansP [LF82_0095]

65. Butanesulfonate transport via ABC system (periplasm)
   ATP [cytosol] + Butanesulfonate [periplasm] + H2O [cytosol] => ADP [cytosol] + Butanesulfonate [cytosol] + H+ [cytosol] + Phosphate [cytosol]
   Genes: (ssuA [LF82_2188] and ssuB [LF82_2189] and ssuC [LF82_2190]) or (tauA [LF82_2225] and tauB [LF82_2226] and tauC [LF82_2227])

66. Butyrate transport via proton symport, reversible (periplasm)
   Butyrate (n-C4:0) [periplasm] + H+ [periplasm] <=> Butyrate (n-C4:0) [cytosol] + H+ [cytosol]
   Genes: atoE [LF82_0189]

67. Cobinamide transport via ABC system (uptake, periplasm), EC 3.6.3.33
   ATP [cytosol] + Cobinamide [periplasm] + H2O [cytosol] => ADP [cytosol] + Cobinamide [cytosol] + H+ [cytosol] + Phosphate [cytosol]
   Genes: btuC [LF82_0249] and btuD [LF82_0250] and btuF [LF82_0252]

68. Cob(1)alamin transport via ABC system (periplasm), EC 3.6.3.33
   ATP [cytosol] + Cob(I)alamin [periplasm] + H2O [cytosol] => ADP [cytosol] + Cob(I)alamin [cytosol] + H+ [cytosol] + Phosphate [cytosol]
   Genes: btuC [LF82_0249] and btuD [LF82_0250] and btuF [LF82_0252]

69. L-aspartate transport via ABC system (periplasm), EC 3.6.3.21
   L-Aspartate [periplasm] + ATP [cytosol] + H2O [cytosol] => ADP [cytosol] + L-Aspartate [cytosol] + H+ [cytosol] + Phosphate [cytosol]
   Genes: gltI [LF82_0878] and gltJ [LF82_0879] and gltK [LF82_0880] and gltL [LF82_0881]

70. L-aspartate transport in via proton symport (periplasm)
   L-Aspartate [periplasm] + H+ [periplasm] <=> L-Aspartate [cytosol] + H+ [cytosol]

71. Aspartate transport via proton symport (2 H) (periplasm)
   L-Aspartate [periplasm] + 2 H+ [periplasm] => L-Aspartate [cytosol] + 2 H+ [cytosol]
   Genes: dctA [LF82_0447]

72. L-asparate transport via proton symport (3 H) (periplasm)
   L-Aspartate [periplasm] + 3 H+ [periplasm] => L-Aspartate [cytosol] + 3 H+ [cytosol]
   Genes: dcuA [LF82_0449] or dcuB [LF82_0450]

73. L-aspartate transport in via proton symport (periplasm)
   L-Aspartate [periplasm] + H+ [periplasm] => L-Aspartate [cytosol] + H+ [cytosol]
   Genes: gltP [LF82_0882]

74. Choline transport via ABC system (periplasm)
   ATP [cytosol] + Choline [periplasm] + H2O [cytosol] => ADP [cytosol] + Choline [cytosol] + H+ [cytosol] + Phosphate [cytosol]
   Genes: yehW [LF82_3004] and yehX [LF82_3005] and yehy [LF82_3006] and osmF [LF82_1579]

75. Choline transport via proton symport (periplasm)
   Choline [periplasm] + H+ [periplasm] => Choline [cytosol] + H+ [cytosol]
   Genes: betT [LF82_0222]

76. Chitobiose transport via PEP:Pyr PTS (periplasm)
   N,N'-diacetylchitobiose [periplasm] + Phosphoenolpyruvate [cytosol] => Diacetylchitobiose-6-phosphate [cytosol] + Pyruvate [cytosol]
   Genes: ptsI [LF82_1770]

77. L-Cysteinylglycine (Cys-Gly) transport via ABC system (periplasm)
   ATP [cytosol] + Cys Gly [periplasm] + H2O [cytosol] => ADP [cytosol] + Cys Gly [cytosol] + H+ [cytosol] + Phosphate [cytosol]
   Genes: dppA [LF82_0515] and dppB [LF82_0516] and dppC [LF82_0517] and dppD [LF82_0518] and dppF [LF82_0519]

78. L-carnitine transport via ABC system (periplasm)
   ATP [cytosol] + L-Carnitine [periplasm] + H2O [cytosol] => ADP [cytosol] + L-Carnitine [cytosol] + H+ [cytosol] + Phosphate [cytosol]
   Genes: proV [LF82_1735] and proW [LF82_1736] and proX [LF82_1737]

79. L-carnitine outward transport (H+ antiport)
   L-Carnitine [periplasm] + H+ [periplasm] <=> L-Carnitine [cytosol] + H+ [cytosol]
   Genes: proP [LF82_1732]

80. Carnitine/butyrobetaine antiporter (periplasm)
   L-Carnitine [periplasm] + Gamma-butyrobetaine [cytosol] => L-Carnitine [cytosol] + Gamma-butyrobetaine [periplasm]
   Genes: caiT [LF82_0263]

81. Cytosine transport in via proton symport (periplasm)
   Cytosine [periplasm] + H+ [periplasm] => Cytosine [cytosol] + H+ [cytosol]
   Genes: codB [LF82_0339]

82. Crotonobetaine transport via ABC system (periplasm)
   ATP [cytosol] + Crotonobetaine [periplasm] + H2O [cytosol] => ADP [cytosol] + Crotonobetaine [cytosol] + H+ [cytosol] + Phosphate [cytosol]
   Genes: proV [LF82_1735] and proW [LF82_1736] and proX [LF82_1737]

83. Cronobetaine outward transport (H+ antiport)
   Crotonobetaine [periplasm] + H+ [periplasm] <=> Crotonobetaine [cytosol] + H+ [cytosol]
   Genes: proP [LF82_1732]

84. CO2 transporter via diffusion (periplasm)
   CO2 [periplasm] <=> CO2 [cytosol]
   Genes: none (spontaneous)

85. Coprogen transport via ABC system (periplasm)
   ATP [cytosol] + Coprogen [periplasm] + H2O [cytosol] => ADP [cytosol] + Coprogen [cytosol] + H+ [cytosol] + Phosphate [cytosol]
   Genes: fhuB [LF82_0651] and fhuC [LF82_0652] and fhuD [LF82_0653]

86. D-cysteine uptake via ABC system (periplasm)
   ATP [cytosol] + D-Cysteine [periplasm] + H2O [cytosol] => ADP [cytosol] + D-Cysteine [cytosol] + H+ [cytosol] + Phosphate [cytosol]

87. Cytidine transport in via proton symport (periplasm)
   Cytidine [periplasm] + H+ [periplasm] <=> Cytidine [cytosol] + H+ [cytosol]
   Genes: xapB [LF82_2441]

88. D-lactate transport via proton symport (periplasm)
   H+ [periplasm] + D-Lactate [periplasm] <=> H+ [cytosol] + D-Lactate [cytosol]
   Genes: glcA [LF82_0828]

89. Deoxyadenosine transport in via proton symport (periplasm)
   Deoxyadenosine [periplasm] + H+ [periplasm] => Deoxyadenosine [cytosol] + H+ [cytosol]
   Genes: nupG [LF82_1553] or nupC [LF82_1552]

90. Cytidine transport in via proton symport (periplasm)
   Cytidine [periplasm] + H+ [periplasm] => Cytidine [cytosol] + H+ [cytosol]
   Genes: nupC [LF82_1552] or nupG [LF82_1553]

91. D-alanine transport in via proton symport (periplasm)
   D-Alanine [periplasm] + H+ [periplasm] => D-Alanine [cytosol] + H+ [cytosol]
   Genes: cycA [LF82_0399]

92. M-diaminopimelic acid ABC transport (periplasm)
   Meso-2,6-Diaminoheptanedioate [periplasm] + ATP [cytosol] + H2O [cytosol] => Meso-2,6-Diaminoheptanedioate [cytosol] + ADP [cytosol] + H+ [cytosol] + Phosphate [cytosol]

93. Deoxycytidine transport in via proton symport (periplasm)
   Deoxycytidine [periplasm] + H+ [periplasm] => Deoxycytidine [cytosol] + H+ [cytosol]
   Genes: nupC [LF82_1552] or nupG [LF82_1553]

94. Deoxyinosine transport in via proton symport (periplasm)
   Deoxyinosine [periplasm] + H+ [periplasm] => Deoxyinosine [cytosol] + H+ [cytosol]
   Genes: nupG [LF82_1553]

95. 2-dehydro-3-deoxy-D-gluconate transport via proton symport, reversible (periplasm)
   2-Dehydro-3-deoxy-D-gluconate [periplasm] + H+ [periplasm] <=> 2-Dehydro-3-deoxy-D-gluconate [cytosol] + H+ [cytosol]
   Genes: kdgT [LF82_1144]

96. Dimethyl sulfoxide transport via diffusion (periplasm)
   Dimethyl sulfoxide [periplasm] <=> Dimethyl sulfoxide [cytosol]
   Genes: none (spontaneous)

97. Deoxyguanosine transport in via proton symport (periplasm)
   Deoxyguanosine [periplasm] + H+ [periplasm] => Deoxyguanosine [cytosol] + H+ [cytosol]
   Genes: nupG [LF82_1553]

98. D-serine transport in via proton symport (periplasm)
   H+ [periplasm] + D-Serine [periplasm] => H+ [cytosol] + D-Serine [cytosol]
   Genes: cycA [LF82_0399]

99. Deoxyuridine transport in via proton symport (periplasm)
   Deoxyuridine [periplasm] + H+ [periplasm] => Deoxyuridine [cytosol] + H+ [cytosol]
   Genes: nupG [LF82_1553] or nupC [LF82_1552]

100. Ethanolamine transport in via proton symport
   Ethanolamine [periplasm] + H+ [periplasm] => Ethanolamine [cytosol] + H+ [cytosol]

101. Ethanesulfonate transport via ABC system (periplasm)
   ATP [cytosol] + Ethanesulfonate [periplasm] + H2O [cytosol] => ADP [cytosol] + Ethanesulfonate [cytosol] + H+ [cytosol] + Phosphate [cytosol]
   Genes: ssuA [LF82_2188] and ssuB [LF82_2189] and ssuC [LF82_2190]

102. Ethanol reversible transport via diffusion (periplasm)
   Ethanol [periplasm] <=> Ethanol [cytosol]
   Genes: none (spontaneous)

103. Fructose-6-phosphate transport via phosphate antiport (periplasm)
   D-Fructose 6-phosphate [periplasm] + 2 Phosphate [cytosol] => D-Fructose 6-phosphate [cytosol] + 2 Phosphate [periplasm]
   Genes: uhpT [LF82_2367]

104. Formaldehyde transport via diffusion (periplasm)
   Formaldehyde [periplasm] <=> Formaldehyde [cytosol]
   Genes: none (spontaneous)

105. Fructose transport via PEP:Pyr PTS (f6p generating) (periplasm)
   D-Fructose [periplasm] + Phosphoenolpyruvate [cytosol] => D-Fructose 6-phosphate [cytosol] + Pyruvate [cytosol]
   Genes: manX [LF82_1271] and manY [LF82_1272] and manZ [LF82_1273] and ptsH [LF82_1769] and ptsI [LF82_1770]

106. D-fructose transport via PEP:Pyr PTS (periplasm)
   D-Fructose [periplasm] + Phosphoenolpyruvate [cytosol] => D-Fructose 1-phosphate [cytosol] + Pyruvate [cytosol]
   Genes: fruA [LF82_0742] and fruB [LF82_0743] and ptsH [LF82_1769] and ptsI [LF82_1770]

107. L-fucose transport via proton symport (periplasm)
   L-Fucose [periplasm] + H+ [periplasm] <=> L-Fucose [cytosol] + H+ [cytosol]
   Genes: fucP [LF82_0773]

108. Fumarate transport via proton symport (2 H) (periplasm)
   Fumarate [periplasm] + 2 H+ [periplasm] => Fumarate [cytosol] + 2 H+ [cytosol]
   Genes: dctA [LF82_0447]

109. Fumarate transport via proton symport (3 H) (periplasm)
   Fumarate [periplasm] + 3 H+ [periplasm] => Fumarate [cytosol] + 3 H+ [cytosol]
   Genes: dcuA [LF82_0449] or dcuB [LF82_0450] or dcuC [LF82_0451]

110. Aerobactin transport via ABC system (periplasm)
   Aerobactin [periplasm] + ATP [cytosol] + H2O [cytosol] => ADP [cytosol] + Aerobactin [cytosol] + H+ [cytosol] + Phosphate [cytosol]
   Genes: fhuB [LF82_0651] and fhuC [LF82_0652] and fhuD [LF82_0653]

111. Enterochelin transport (secretion)
   Enterochelin [cytosol] + H+ [periplasm] => Enterochelin [periplasm] + H+ [cytosol]
   Genes: entS [LF82_0569]

112. Sn-glycerol-3-phosphocholine transport via ABC system (periplasm)
   ATP [cytosol] + Sn-Glycero-3-phosphocholine [periplasm] + H2O [cytosol] => ADP [cytosol] + Sn-Glycero-3-phosphocholine [cytosol] + H+ [cytosol] + Phosphate [cytosol]
   Genes: ugpA [LF82_2359] and ugpB [LF82_2360] and ugpC [LF82_2361] and ugpE [LF82_2362]

113. Sn-glycerol-3-phosphoethanolamine transport via ABC system (periplasm)
   ATP [cytosol] + Sn-Glycero-3-phosphoethanolamine [periplasm] + H2O [cytosol] => ADP [cytosol] + Sn-Glycero-3-phosphoethanolamine [cytosol] + H+ [cytosol] + Phosphate [cytosol]
   Genes: ugpA [LF82_2359] and ugpB [LF82_2360] and ugpC [LF82_2361] and ugpE [LF82_2362]

114. Sn-glycerol-3-phosphoglycerol transport via ABC system (periplasm)
   ATP [cytosol] + Glycerophosphoglycerol [periplasm] + H2O [cytosol] => ADP [cytosol] + Glycerophosphoglycerol [cytosol] + H+ [cytosol] + Phosphate [cytosol]
   Genes: ugpA [LF82_2359] and ugpB [LF82_2360] and ugpC [LF82_2361] and ugpE [LF82_2362]

115. Sn-glycerol-3-phosphoethanolamine transport via ABC system (periplasm)
   ATP [cytosol] + Sn-Glycero-3-phospho-1-inositol [periplasm] + H2O [cytosol] => ADP [cytosol] + Sn-Glycero-3-phospho-1-inositol [cytosol] + H+ [cytosol] + Phosphate [cytosol]
   Genes: ugpA [LF82_2359] and ugpB [LF82_2360] and ugpC [LF82_2361] and ugpE [LF82_2362]

116. Sn-glycerol-3-phosphoserine transport via ABC system (periplasm)
   ATP [cytosol] + Glycerophosphoserine [periplasm] + H2O [cytosol] => ADP [cytosol] + Glycerophosphoserine [cytosol] + H+ [cytosol] + Phosphate [cytosol]
   Genes: ugpA [LF82_2359] and ugpB [LF82_2360] and ugpC [LF82_2361] and ugpE [LF82_2362]

117. D-glucarate transport via proton symport, reversible (periplasm)
   D-Glucarate [periplasm] + H+ [periplasm] <=> D-Glucarate [cytosol] + H+ [cytosol]
   Genes: garP [LF82_0806] or gudP [LF82_0958]

118. Glycolate transport via proton symport, reversible (periplasm)
   Glycolate [periplasm] + H+ [periplasm] <=> Glycolate [cytosol] + H+ [cytosol]
   Genes: glcA [LF82_0828]

119. Glycolate transport via sodium symport (periplasm)
   Glycolate [periplasm] + Sodium [periplasm] => Glycolate [cytosol] + Sodium [cytosol]
   Genes: actP [LF82_0031]

120. D-glucuronate transport via proton symport, reversible (periplasm)
   D-Glucuronate [periplasm] + H+ [periplasm] <=> D-Glucuronate [cytosol] + H+ [cytosol]
   Genes: kdgT [LF82_1144] or exuT [LF82_0603]

121. D-glucose transport via ABC system (periplasm), EC 3.6.3.17
   ATP [cytosol] + D-Glucose [periplasm] + H2O [cytosol] => ADP [cytosol] + D-Glucose [cytosol] + H+ [cytosol] + Phosphate [cytosol]
   Genes: mglA [LF82_1338] and mglB [LF82_1339] and mglC [LF82_1340]

122. D-glucose transport via PEP:Pyr PTS (periplasm)
   D-Glucose [periplasm] + Phosphoenolpyruvate [cytosol] => D-Glucose 6-phosphate [cytosol] + Pyruvate [cytosol]
   Genes: (crr [LF82_0357] and malX [LF82_1267] and ptsH [LF82_1769] and ptsI [LF82_1770]) or (crr [LF82_0357] and ptsG [LF82_1768] and ptsH [LF82_1769] and ptsI [LF82_1770]) or (manX [LF82_1271] and manY [LF82_1272] and manZ [LF82_1273] and ptsH [LF82_1769] and ptsI [LF82_1770])

123. D-glucose transport in via proton symport (periplasm)
   D-Glucose [periplasm] + H+ [periplasm] => D-Glucose [cytosol] + H+ [cytosol]
   Genes: galP [LF82_0796]

124. Glycerol transport via channel (periplasm)
   Glycerol [cytosol] <=> Glycerol [periplasm]
   Genes: glpF [LF82_0868] (can also be spontaneous)

125. Glycine transport in via proton symport (periplasm)
   Glycine [periplasm] + H+ [periplasm] => Glycine [cytosol] + H+ [cytosol]
   Genes: cycA [LF82_0399]

126. Glycine transport in via proton symport (periplasm)
   Glycine [periplasm] + H+ [periplasm] <=> Glycine [cytosol] + H+ [cytosol]

127. L-glutamine transport via ABC system (periplasm), EC 3.6.3.21
   ATP [cytosol] + L-Glutamine [periplasm] + H2O [cytosol] => ADP [cytosol] + L-Glutamine [cytosol] + H+ [cytosol] + Phosphate [cytosol]
   Genes: glnH [LF82_0851] and glnP [LF82_0854] and glnQ [LF82_0855]

128. Glycine transport in via sodium symport (periplasm)
   Glycine [periplasm] + Sodium [periplasm] => Glycine [cytosol] + Sodium [cytosol]
   Genes: yaaJ [LF82_2462]

129. L-glutamate transport via ABC system (periplasm), EC 3.6.3.21
   ATP [cytosol] + L-Glutamate [periplasm] + H2O [cytosol] => ADP [cytosol] + L-Glutamate [cytosol] + H+ [cytosol] + Phosphate [cytosol]
   Genes: gltI [LF82_0878] and gltJ [LF82_0879] and gltK [LF82_0880] and gltL [LF82_0881]

130. 4-aminobutyrate/glutamate antiport (periplasm)
   4-Aminobutanoate [cytosol] + L-Glutamate [periplasm] <=> 4-Aminobutanoate [periplasm] + L-Glutamate [cytosol]
   Genes: gadC [LF82_0787]

131. 4-aminobutyrate transport in via proton symport (periplasm)
   4-Aminobutanoate [periplasm] + H+ [periplasm] => 4-Aminobutanoate [cytosol] + H+ [cytosol]
   Genes: gabP [LF82_0783]

132. L-glutamate transport via proton symport, reversible (periplasm)
   L-Glutamate [periplasm] + H+ [periplasm] <=> L-Glutamate [cytosol] + H+ [cytosol]
   Genes: gltP [LF82_0882]

133. Na+/glutamate symport (periplasm)
   L-Glutamate [periplasm] + Sodium [periplasm] => L-Glutamate [cytosol] + Sodium [cytosol]
   Genes: gltS [LF82_0883]

134. Glyceraldehyde facilitated diffusion (periplasm)
   D-Glyceraldehyde [periplasm] <=> D-Glyceraldehyde [cytosol]
   Genes: glpF [LF82_0868]

135. Guanosine transport in via proton symport (periplasm)
   Guanosine [periplasm] + H+ [periplasm] => Guanosine [cytosol] + H+ [cytosol]
   Genes: nupG [LF82_1553]

136. Glycine betaine transport via ABC system (periplasm)
   ATP [cytosol] + Glycine betaine [periplasm] + H2O [cytosol] => ADP [cytosol] + Glycine betaine [cytosol] + H+ [cytosol] + Phosphate [cytosol]
   Genes: yehW [LF82_3004] and yehX [LF82_3005] and yehy [LF82_3006] and osmF [LF82_1579]

137. Glycine betaine transport via proton symport (periplasm)
   Glycine betaine [periplasm] + H+ [periplasm] => Glycine betaine [cytosol] + H+ [cytosol]
   Genes: proP [LF82_1732]

138. Sn-Glycerol 2-phosphate transport via ABC system (periplasm)
   ATP [cytosol] + Glycerol 2-phosphate [periplasm] + H2O [cytosol] => ADP [cytosol] + Glycerol 2-phosphate [cytosol] + H+ [cytosol] + Phosphate [cytosol]
   Genes: ugpA [LF82_2359] and ugpB [LF82_2360] and ugpC [LF82_2361] and ugpE [LF82_2362]

139. Sn-Glycerol 3-phosphate transport via ABC system (periplasm), EC 3.6.3.20
   ATP [cytosol] + Glycerol 3-phosphate [periplasm] + H2O [cytosol] => ADP [cytosol] + Glycerol 3-phosphate [cytosol] + H+ [cytosol] + Phosphate [cytosol]
   Genes: ugpA [LF82_2359] and ugpB [LF82_2360] and ugpC [LF82_2361] and ugpE [LF82_2362]

140. Glycerol-3-phosphate : phosphate antiporter (periplasm)
   Glycerol 3-phosphate [periplasm] + Phosphate [cytosol] => Glycerol 3-phosphate [cytosol] + Phosphate [periplasm]
   Genes: glpT [LF82_0873]

141. Glucose-6-phosphate transport via phosphate antiport (periplasm)
   D-Glucose 6-phosphate [periplasm] + 2 Phosphate [cytosol] => D-Glucose 6-phosphate [cytosol] + 2 Phosphate [periplasm]
   Genes: uhpT [LF82_2367]

142. D-glycerate transport via proton symport, reversible (periplasm)
   (R)-Glycerate [periplasm] + H+ [periplasm] <=> (R)-Glycerate [cytosol] + H+ [cytosol]
   Genes: gudP [LF82_0958] or garP [LF82_0806]

143. Guanine transport in via proton symport (periplasm)
   Guanine [periplasm] + H+ [periplasm] => Guanine [cytosol] + H+ [cytosol]
   Genes: yicE [LF82_3354]

144. Guanine transport via diffusion (periplasm)
   Guanine [periplasm] <=> Guanine [cytosol]

145. H2O transport via diffusion (periplasm)
   H2O [periplasm] <=> H2O [cytosol]
   Genes: aqpZ [LF82_0104] (can also be spontaneous)

146. H2s transport (periplasm)
   Hydrogen sulfide [cytosol] => Hydrogen sulfide [periplasm]
   Genes: none (spontaneous)

147. Hypoxanthine transport (periplasm)
   Hypoxanthine [periplasm] <=> Hypoxanthine [cytosol]

148. Hydrogen transport diffusion (periplasm)
   Hydrogen [periplasm] <=> Hydrogen [cytosol]
   Genes: none (spontaneous)

149. D-galactonate transport via proton symport (periplasm)
   D-Galactonate [periplasm] + H+ [periplasm] => D-Galactonate [cytosol] + H+ [cytosol]
   Genes: dgoT [LF82_0476]

150. L-idonate transport via proton symport, reversible (periplasm), EC 3.6.3
   H+ [periplasm] + L-Idonate [periplasm] <=> H+ [cytosol] + L-Idonate [cytosol]
   Genes: idnT [LF82_1093]

151. Hexanoate transport via proton symport, reversible (periplasm)
   H+ [periplasm] + Hexanoate (n-C6:0) [periplasm] <=> H+ [cytosol] + Hexanoate (n-C6:0) [cytosol]
   Genes: atoE [LF82_0189]

152. L-isoleucine transport via ABC system (periplasm)
   ATP [cytosol] + H2O [cytosol] + L-Isoleucine [periplasm] => ADP [cytosol] + H+ [cytosol] + L-Isoleucine [cytosol] + Phosphate [cytosol]
   Genes: livF [LF82_1201] and livG [LF82_1202] and livH [LF82_1203] and livJ [LF82_1204] and livM [LF82_1206]

153. L-isoleucine reversible transport via proton symport (periplasm)
   H+ [periplasm] + L-Isoleucine [periplasm] <=> H+ [cytosol] + L-Isoleucine [cytosol]
   Genes: brnQ [LF82_0245]

154. D-galactarte transport via proton symport, reversible (periplasm)
   D-Galactarate [periplasm] + H+ [periplasm] <=> D-Galactarate [cytosol] + H+ [cytosol]
   Genes: gudP [LF82_0958] or garP [LF82_0806]

155. Indole transport via proton symport, reversible (periplasm)
   H+ [periplasm] + Indole [periplasm] <=> H+ [cytosol] + Indole [cytosol]
   Genes: mtr [LF82_1410]

156. L-histidine transport via ABC system (periplasm), EC 3.6.3.21
   ATP [cytosol] + H2O [cytosol] + L-Histidine [periplasm] => ADP [cytosol] + H+ [cytosol] + L-Histidine [cytosol] + Phosphate [cytosol]
   Genes: hisJ [LF82_1006] and hisM [LF82_1007] and hisP [LF82_1008] and hisQ [LF82_1009]

157. L-histidine reversible transport via proton symport (periplasm)
   H+ [periplasm] + L-Histidine [periplasm] <=> H+ [cytosol] + L-Histidine [cytosol]
   Genes: aroP [LF82_0151]

158. L-homoserineserine efflux via proton symport
   H+ [periplasm] + L-Homoserine [cytosol] => H+ [cytosol] + L-Homoserine [periplasm]
   Genes: rhtA [LF82_1874] or rhtB [LF82_1875]

159. Na+/myo-inositol symporter (periplasm)
   Myo-Inositol [periplasm] + Sodium [periplasm] => Myo-Inositol [cytosol] + Sodium [cytosol]
   Genes: yidK [LF82_3373]

160. Inosine transport in via proton symport (periplasm)
   H+ [periplasm] + Inosine [periplasm] => H+ [cytosol] + Inosine [cytosol]
   Genes: nupG [LF82_1553]

161. Inosine transport in via proton symport (periplasm)
   H+ [periplasm] + Inosine [periplasm] <=> H+ [cytosol] + Inosine [cytosol]
   Genes: xapB [LF82_2441]

162. L-leucine transport via ABC system (periplasm)
   ATP [cytosol] + H2O [cytosol] + L-Leucine [periplasm] => ADP [cytosol] + H+ [cytosol] + L-Leucine [cytosol] + Phosphate [cytosol]
   Genes: (livF [LF82_1201] and livG [LF82_1202] and livH [LF82_1203] and livJ [LF82_1204] and livM [LF82_1206]) or (livF [LF82_1201] and livG [LF82_1202] and livH [LF82_1203] and livK [LF82_1205] and livM [LF82_1206])

163. L-leucine reversible transport via proton symport (periplasm)
   H+ [periplasm] + L-Leucine [periplasm] <=> H+ [cytosol] + L-Leucine [cytosol]
   Genes: brnQ [LF82_0245]

164. Isethionate transport via ABC system (periplasm)
   ATP [cytosol] + H2O [cytosol] + Isethionic acid [periplasm] => ADP [cytosol] + H+ [cytosol] + Isethionic acid [cytosol] + Phosphate [cytosol]
   Genes: (tauA [LF82_2225] and tauB [LF82_2226] and tauC [LF82_2227]) or (ssuA [LF82_2188] and ssuB [LF82_2189] and ssuC [LF82_2190])

165. Galactitol transport via PEP:Pyr PTS (periplasm)
   Galactitol [periplasm] + Phosphoenolpyruvate [cytosol] => Galactitol 1-phosphate [cytosol] + Pyruvate [cytosol]
   Genes: gatA [LF82_0808] and gatB [LF82_0809] and gatC [LF82_0810] and ptsH [LF82_1769] and ptsI [LF82_1770]

166. KDO(2)-lipid IV A transport via ABC system (periplasm)
   ATP [cytosol] + H2O [cytosol] + KDO(2)-lipid IV(A) [cytosol] => ADP [cytosol] + H+ [cytosol] + KDO(2)-lipid IV(A) [periplasm] + Phosphate [cytosol]
   Genes: msbA [LF82_1398]

167. Lipoate transport via proton symport (periplasm)
   H+ [periplasm] + Lipoate [periplasm] => H+ [cytosol] + Lipoate [cytosol]

168. D-galacturonate transport via proton symport, reversible (periplasm)
   D-Galacturonate [periplasm] + H+ [periplasm] <=> D-Galacturonate [cytosol] + H+ [cytosol]
   Genes: exuT [LF82_0603]

169. L-lactate reversible transport via proton symport (periplasm)
   H+ [periplasm] + L-Lactate [periplasm] <=> H+ [cytosol] + L-Lactate [cytosol]
   Genes: glcA [LF82_0828]